Caption: GO enrichment analysis was performed on upregulated (A) and downregulated (B) DEmRNAs. The shape size is proportional to the number of genes in the pathway. The color from light to dark represents the P-value from large to small.
Paper: Analysis of ceRNA networks and identification of potential drug targets for drug-resistant leukemia cell K562/ADR. Zhaoping Liu, et al. PeerJ. 2021;9:e11429. PMC8162247, F6
Pathway figure: GO enrichment analysis of DEmRNAs related to the K562/ADR cell line
